starch degradation  locus of Leptotrichia buccalis (PUL0349)
============================================================

Experimentally studied polysaccharide utilization locus (dbCAN-PUL).
Substrate: starch
Direction: degradation 
Organism: Leptotrichia buccalis
Genome: NC_013192.1, 1609965-1613940
Loci: LEBU_RS07530-LEBU_RS07540
Evidence: microarray
PMID: 22230464
CAZyme families: GH4
Paper: Metabolism of sugars by genetically diverse species of oral Leptotrichia. 22230464, Mol Oral Microbiol. 2012 Feb;27(1):34-44. doi: 10.1111/j.2041-1014.2011.00627.x. Epub 2011 Oct 4.

Leptotrichia buccalis ATCC 14201 is a gram-negative, anaerobic rod-shaped bacterium resident in oral biofilm at the tooth surface. The sequenced genome of this organism reveals three contiguous genes at loci: Lebu_1525, Lebu_1526 and Lebu_1527. The translation products of these genes exhibit significant homology with phospho-alpha-glucosidase (Pagl), a regulatory protein (GntR) and a phosphoenol pyruvate-dependent sugar transport protein (EIICB), respectively. In non-oral bacterial species, these genes comprise the sim operon that facilitates sucrose isomer metabolism. Growth studies showed that L. buccalis fermented a wide variety of carbohydrates, including four of the five isomers of sucrose. Growth on the isomeric disaccharides elicited expression of a 50-kDa polypeptide comparable in size to that encoded by Lebu_1525. The latter gene was cloned, and the expressed protein was purified to homogeneity from Escherichia coli TOP10 cells. In the presence of two cofactors, NAD(+) and Mn(2+) ions, the enzyme readily hydrolyzed p-nitrophenyl-alpha-glucopyranoside 6-phosphate (pNPalphaG6P), a chromogenic analogue of the phosphorylated isomers of sucrose. By comparative sequence alignment, immunoreactivity and signature motifs, the enzyme can be assigned to the phospho-alpha-glucosidase (Pagl) clade of Family 4 of the glycosyl hydrolase super family. We suggest that the products of Lebu_1527 and Lebu_1525, catalyze the phosphorylative translocation and hydrolysis of sucrose isomers in L. buccalis, respectively. Four genetically diverse, but 16S rDNA-related, species of Leptotrichia have recently been described: L. goodfellowii, L. hofstadii, L. shahii and L. wadei. The phenotypic traits of these new species, with respect to carbohydrate utilization, have also been determined.

Genes in order:

LEBU_RS07530, 1-1323 (-): CAZyme, GH4
LEBU_RS07535, 1550-2257 (+): transcription factor, GntR,DBD-SUPERFAMILY + 0037767
LEBU_RS07540, 2387-3976 (-): transporter, TC 4.A.1.1.16